FIS1 (fission 1 (mitochondrial outer membrane) homolog (S. cerevisiae))
Signalling relations curated in SPIKE. Organism: Homo sapiens.

Interacts with: MARCHF5 (IP) [PMID 16874301]; UBC (IP) [PMID 16874301]